MIR24-2: innate immunity interactions
Curated in InnateDB. Organism: Homo sapiens.

MIR24-2 interacts with EGR1 (physical association; MIR24-2 dna). chromatin immunoprecipitation assay, lymphocyte, chronic myeloid leukemia cell line, PMID 20811575